RHEA:13237: glutamine--fructose-6-phosphate transaminase (isomerizing)

Enzyme classification: EC 2.6.1.16, glutamine--fructose-6-phosphate transaminase (isomerizing)
Equation: D-fructose 6-phosphate + L-glutamine = D-glucosamine 6-phosphate + L-glutamate
Left side:
- D-fructose 6-phosphate [D-fructofuranose 6-phosphate(2−)]: CHEBI:61527; formula C6H11O9P, charge -2; SMILES O=P([O-])([O-])OC[C@H]1OC(O)(CO)[C@@H](O)[C@@H]1O
- L-glutamine [L-glutamine zwitterion]: CHEBI:58359; formula C5H10N2O3, charge 0; SMILES NC(=O)CC[C@H]([NH3+])C(=O)[O-]
Right side:
- D-glucosamine 6-phosphate [2-ammonio-2-deoxy-D-glucopyranose 6-phosphate(1−)]: CHEBI:58725; formula C6H13NO8P, charge -1; SMILES [NH3+][C@H]1C(O)O[C@H](COP(=O)([O-])[O-])[C@@H](O)[C@@H]1O
- L-glutamate [L-glutamate(1−)]: CHEBI:29985; formula C5H8NO4, charge -1; SMILES [NH3+][C@@H](CCC(=O)[O-])C(=O)[O-]
Reaction SMILES (left to right): O=P([O-])([O-])OC[C@H]1OC(O)(CO)[C@@H](O)[C@@H]1O.NC(=O)CC[C@H]([NH3+])C(=O)[O-]>>[NH3+][C@H]1C(O)O[C@H](COP(=O)([O-])[O-])[C@@H](O)[C@@H]1O.[NH3+][C@@H](CCC(=O)[O-])C(=O)[O-]
Status: approved, chemically balanced.
Gene Ontology function: GO:0004360 L-glutamine:D-fructose-6-phosphate transaminase (isomerizing) activity
Cross-references: EcoCyc L-GLN-FRUCT-6-P-AMINOTRANS-RXN; MetaCyc L-GLN-FRUCT-6-P-AMINOTRANS-RXN; KEGG R00768

Enzymes curated in Swiss-Prot (173 proteins, 167 organisms):
- Homo sapiens (Human): GFPT2, Glutamine--fructose-6-phosphate aminotransferase [isomerizing] 2 (O94808; physiological direction left-to-right; experimental; PMID:35229715); GFPT1, Glutamine--fructose-6-phosphate aminotransferase [isomerizing] 1 (Q06210; physiological direction left-to-right; experimental; PMID:32019926, PMID:35229715)
- Methanococcus maripaludis (strain DSM 14266 / JCM 13030 / NBRC 101832 / S2 / LL): glmS, Glutamine--fructose-6-phosphate aminotransferase [isomerizing] (Q6LWM9; experimental; PMID:18263721)
- Rattus norvegicus (Rat): Gfpt1, Glutamine--fructose-6-phosphate aminotransferase [isomerizing] 1 (P82808; physiological direction left-to-right; experimental; PMID:10898949); Gfpt2, Glutamine--fructose-6-phosphate aminotransferase [isomerizing] 2 (Q4KMC4; by similarity)
- Saccharomyces cerevisiae (strain ATCC 204508 / S288c) (Baker's yeast): YMR084W, Putative glutamine--fructose-6-phosphate aminotransferase [isomerizing] (A2P2R3); GFA1, Glutamine--fructose-6-phosphate aminotransferase [isomerizing] (P14742; experimental; PMID:15699032)
- Sulfurisphaera tokodaii (strain DSM 16993 / JCM 10545 / NBRC 100140 / 7) (Sulfolobus tokodaii): glmS, Glutamine--fructose-6-phosphate aminotransferase [isomerizing] (F9VPA4; experimental; PMID:29507091)
- Acanthamoeba polyphaga mimivirus (APMV): MIMI_L619, Probable glutamine--fructose-6-phosphate aminotransferase [isomerizing] (Q7T6X6)
- Acidithiobacillus ferridurans: glmS, Glutamine--fructose-6-phosphate aminotransferase [isomerizing] (Q56275; by sequence model)
- Acinetobacter baylyi (strain ATCC 33305 / BD413 / ADP1): glmS, Glutamine--fructose-6-phosphate aminotransferase [isomerizing] (Q6F6U8; by sequence model)
- Aeropyrum pernix (strain ATCC 700893 / DSM 11879 / JCM 9820 / NBRC 100138 / K1): glmS, Glutamine--fructose-6-phosphate aminotransferase [isomerizing] (Q9YCQ6; by sequence model)
- Agrobacterium fabrum (strain C58 / ATCC 33970) (Agrobacterium tumefaciens (strain C58)): glmS, Glutamine--fructose-6-phosphate aminotransferase [isomerizing] (Q8UEH1; by sequence model)
- Aliivibrio fischeri (strain ATCC 700601 / ES114) (Vibrio fischeri): glmS, Glutamine--fructose-6-phosphate aminotransferase [isomerizing] (Q5E279; by sequence model)
- Aquifex aeolicus (strain VF5): glmS, Glutamine--fructose-6-phosphate aminotransferase [isomerizing] (O66648; by sequence model)
- Arabidopsis thaliana (Mouse-ear cress): GFAT1, Glutamine--fructose-6-phosphate aminotransferase [isomerizing] 1 (Q9LIP9; by similarity)
- Bacillus anthracis: glmS, Glutamine--fructose-6-phosphate aminotransferase [isomerizing] (Q81VN5; by sequence model)
- Bacillus cereus (strain ATCC 10987 / NRS 248): glmS, Glutamine--fructose-6-phosphate aminotransferase [isomerizing] (Q73F49; by sequence model)
- Bacillus cereus (strain ATCC 14579 / DSM 31 / CCUG 7414 / JCM 2152 / NBRC 15305 / NCIMB 9373 / NCTC 2599 / NRRL B-3711): glmS, Glutamine--fructose-6-phosphate aminotransferase [isomerizing] (Q81J01; by sequence model)
- Bacillus licheniformis (strain ATCC 14580 / DSM 13 / JCM 2505 / CCUG 7422 / NBRC 12200 / NCIMB 9375 / NCTC 10341 / NRRL NRS-1264 / Gibson 46): glmS, Glutamine--fructose-6-phosphate aminotransferase [isomerizing] (Q65P46; by sequence model)
- Bacillus spizizenii (strain ATCC 23059 / NRRL B-14472 / W23) (Bacillus subtilis subsp. spizizenii): glmS, Glutamine--fructose-6-phosphate aminotransferase [isomerizing] (E0U070)
- Bacillus subtilis (strain 168): glmS, Glutamine--fructose-6-phosphate aminotransferase [isomerizing] (P0CI73; by sequence model)
- Bacillus thuringiensis subsp. konkukian (strain 97-27): glmS, Glutamine--fructose-6-phosphate aminotransferase [isomerizing] (Q6HPL2; by sequence model)
- Bacteroides thetaiotaomicron (strain ATCC 29148 / DSM 2079 / JCM 5827 / CCUG 10774 / NCTC 10582 / VPI-5482 / E50): glmS, Glutamine--fructose-6-phosphate aminotransferase [isomerizing] (Q8AAB1; by sequence model)
- Bartonella henselae (strain ATCC 49882 / DSM 28221 / CCUG 30454 / Houston 1) (Rochalimaea henselae): glmS, Glutamine--fructose-6-phosphate aminotransferase [isomerizing] (Q6G322; by sequence model)
- Bartonella quintana (strain Toulouse) (Rochalimaea quintana): glmS, Glutamine--fructose-6-phosphate aminotransferase [isomerizing] (Q6FZH6; by sequence model)
- Bordetella bronchiseptica (strain ATCC BAA-588 / NCTC 13252 / RB50) (Alcaligenes bronchisepticus): glmS, Glutamine--fructose-6-phosphate aminotransferase [isomerizing] (Q7WE36; by sequence model)
- Bordetella parapertussis (strain 12822 / ATCC BAA-587 / NCTC 13253): glmS, Glutamine--fructose-6-phosphate aminotransferase [isomerizing] (Q7W334; by sequence model)
- Bordetella pertussis (strain Tohama I / ATCC BAA-589 / NCTC 13251): glmS, Glutamine--fructose-6-phosphate aminotransferase [isomerizing] (Q7VRZ3; by sequence model)
- Bos taurus (Bovine): GFPT2, Glutamine--fructose-6-phosphate aminotransferase [isomerizing] 2 (Q08DQ2; by similarity)
- Bradyrhizobium diazoefficiens (strain JCM 10833 / BCRC 13528 / IAM 13628 / NBRC 14792 / USDA 110): glmS, Glutamine--fructose-6-phosphate aminotransferase [isomerizing] (P59362); nodM, Glutamine--fructose-6-phosphate aminotransferase [isomerizing] (P94323)
- Brucella abortus biovar 1 (strain 9-941): glmS, Glutamine--fructose-6-phosphate aminotransferase [isomerizing] (Q577Y1; by sequence model)
- Brucella melitensis biotype 1 (strain ATCC 23456 / CCUG 17765 / NCTC 10094 / 16M): glmS, Glutamine--fructose-6-phosphate aminotransferase [isomerizing] (Q8YC47; by sequence model)
- Brucella suis biovar 1 (strain 1330): glmS, Glutamine--fructose-6-phosphate aminotransferase [isomerizing] (Q8CY30; by sequence model)
- Buchnera aphidicola subsp. Acyrthosiphon pisum (strain APS) (Acyrthosiphon pisum symbiotic bacterium): glmS, Glutamine--fructose-6-phosphate aminotransferase [isomerizing] (P57138; by sequence model)
- Buchnera aphidicola subsp. Baizongia pistaciae (strain Bp): glmS, Glutamine--fructose-6-phosphate aminotransferase [isomerizing] (P59499; by sequence model)
- Buchnera aphidicola subsp. Schizaphis graminum (strain Sg): glmS, Glutamine--fructose-6-phosphate aminotransferase [isomerizing] (Q8KA75; by sequence model)
- Caldanaerobacter subterraneus subsp. tengcongensis (strain DSM 15242 / JCM 11007 / NBRC 100824 / MB4) (Thermoanaerobacter tengcongensis): glmS, Glutamine--fructose-6-phosphate aminotransferase [isomerizing] (Q8R841; by sequence model)
- Campylobacter jejuni subsp. jejuni serotype O:2 (strain ATCC 700819 / NCTC 11168): glmS, Glutamine--fructose-6-phosphate aminotransferase [isomerizing] (Q9PMT4; by sequence model)
- Candida albicans (strain SC5314 / ATCC MYA-2876) (Yeast): GFA1, Glutamine--fructose-6-phosphate aminotransferase [isomerizing] (P53704)
- Caulobacter vibrioides (strain ATCC 19089 / CIP 103742 / CB 15) (Caulobacter crescentus): glmS, Glutamine--fructose-6-phosphate aminotransferase [isomerizing] (Q9ABV2; by sequence model)
- Chlamydia abortus (strain DSM 27085 / S26/3) (Chlamydophila abortus): glmS, Glutamine--fructose-6-phosphate aminotransferase [isomerizing] (Q5L589; by sequence model)
- Chlamydia caviae (strain ATCC VR-813 / DSM 19441 / 03DC25 / GPIC) (Chlamydophila caviae): glmS, Glutamine--fructose-6-phosphate aminotransferase [isomerizing] (Q821Z7; by sequence model)
- Chlamydia muridarum (strain MoPn / Nigg): glmS, Glutamine--fructose-6-phosphate aminotransferase [isomerizing] (Q9PLA4; by sequence model)
- Chlamydia pneumoniae (Chlamydophila pneumoniae): glmS, Glutamine--fructose-6-phosphate aminotransferase [isomerizing] (Q9Z6U0; by sequence model)
- Chlamydia trachomatis serovar D (strain ATCC VR-885 / DSM 19411 / UW-3/Cx): glmS, Glutamine--fructose-6-phosphate aminotransferase [isomerizing] (O84823; by sequence model)
- Chlorobaculum tepidum (strain ATCC 49652 / DSM 12025 / NBRC 103806 / TLS) (Chlorobium tepidum): glmS, Glutamine--fructose-6-phosphate aminotransferase [isomerizing] (Q8KG38; by sequence model)
- Clostridium acetobutylicum (strain ATCC 824 / DSM 792 / JCM 1419 / IAM 19013 / LMG 5710 / NBRC 13948 / NRRL B-527 / VKM B-1787 / 2291 / W): glmS, Glutamine--fructose-6-phosphate aminotransferase [isomerizing] (Q97MN6; by sequence model)
- Clostridium perfringens (strain 13 / Type A): glmS, Glutamine--fructose-6-phosphate aminotransferase [isomerizing] (Q8XHZ7; by sequence model)
- Clostridium tetani (strain Massachusetts / E88): glmS, Glutamine--fructose-6-phosphate aminotransferase [isomerizing] (Q890U2; by sequence model)
- Corynebacterium diphtheriae (strain ATCC 700971 / NCTC 13129 / Biotype gravis): glmS, Glutamine--fructose-6-phosphate aminotransferase [isomerizing] (Q6NG33; by sequence model)
- Corynebacterium efficiens (strain DSM 44549 / YS-314 / AJ 12310 / JCM 11189 / NBRC 100395): glmS, Glutamine--fructose-6-phosphate aminotransferase [isomerizing] (Q8FNH2; by sequence model)
- Corynebacterium glutamicum (strain ATCC 13032 / DSM 20300 / JCM 1318 / BCRC 11384 / CCUG 27702 / LMG 3730 / NBRC 12168 / NCIMB 10025 / NRRL B-2784 / 534): glmS, Glutamine--fructose-6-phosphate aminotransferase [isomerizing] (Q8NND3; by sequence model)
- Cyanidium caldarium (Red alga): glmS, Glutamine--fructose-6-phosphate aminotransferase [isomerizing] (O19908; by sequence model)
- Encephalitozoon cuniculi (strain GB-M1) (Microsporidian parasite): GFA1, Glutamine--fructose-6-phosphate aminotransferase [isomerizing] (Q8SRI2)
- Escherichia coli (strain K12): glmS, Glutamine--fructose-6-phosphate aminotransferase [isomerizing] (P17169)
- Escherichia coli O157:H7: glmS, Glutamine--fructose-6-phosphate aminotransferase [isomerizing] (Q8XEG2; by sequence model)
- Escherichia coli O6:H1 (strain CFT073 / ATCC 700928 / UPEC): glmS, Glutamine--fructose-6-phosphate aminotransferase [isomerizing] (Q8FBT4; by sequence model)
- Francisella tularensis subsp. tularensis (strain SCHU S4 / Schu 4): glmS, Glutamine--fructose-6-phosphate aminotransferase [isomerizing] (Q5NHQ9; by sequence model)
- Fusobacterium nucleatum subsp. nucleatum (strain ATCC 25586 / DSM 15643 / BCRC 10681 / CIP 101130 / JCM 8532 / KCTC 2640 / LMG 13131 / VPI 4355): glmS, Glutamine--fructose-6-phosphate aminotransferase [isomerizing] (Q8RG65; by sequence model)
- Geobacillus kaustophilus (strain HTA426): glmS, Glutamine--fructose-6-phosphate aminotransferase [isomerizing] (Q5L3P0; by sequence model)
- Geobacter sulfurreducens (strain ATCC 51573 / DSM 12127 / PCA): glmS, Glutamine--fructose-6-phosphate aminotransferase [isomerizing] (Q74GH6; by sequence model)
- Gloeobacter violaceus (strain ATCC 29082 / PCC 7421): glmS, Glutamine--fructose-6-phosphate aminotransferase [isomerizing] (Q7NIG8; by sequence model)
- Gluconobacter oxydans (strain 621H) (Gluconobacter suboxydans): glmS, Glutamine--fructose-6-phosphate aminotransferase [isomerizing] (Q5FUY5; by sequence model)
- Haemophilus ducreyi (strain 35000HP / ATCC 700724): glmS, Glutamine--fructose-6-phosphate aminotransferase [isomerizing] (Q7VKK4; by sequence model)
- Haemophilus influenzae (strain ATCC 51907 / DSM 11121 / KW20 / Rd): glmS, Glutamine--fructose-6-phosphate aminotransferase [isomerizing] (P44708; by sequence model)
- Halalkalibacterium halodurans (strain ATCC BAA-125 / DSM 18197 / FERM 7344 / JCM 9153 / C-125) (Bacillus halodurans): glmS, Glutamine--fructose-6-phosphate aminotransferase [isomerizing] (Q9KG45; by sequence model)
- Halobacterium salinarum (strain ATCC 700922 / JCM 11081 / NRC-1) (Halobacterium halobium): glmS, Glutamine--fructose-6-phosphate aminotransferase [isomerizing] (Q9HT00; by sequence model)
- Helicobacter pylori (strain ATCC 700392 / 26695) (Campylobacter pylori): glmS, Glutamine--fructose-6-phosphate aminotransferase [isomerizing] (O26060; by sequence model)
- Helicobacter pylori (strain J99 / ATCC 700824) (Campylobacter pylori J99): glmS, Glutamine--fructose-6-phosphate aminotransferase [isomerizing] (Q9ZJ94; by sequence model)
- Idiomarina loihiensis (strain ATCC BAA-735 / DSM 15497 / L2-TR): glmS, Glutamine--fructose-6-phosphate aminotransferase [isomerizing] (Q5QZH5; by sequence model)
- Lactiplantibacillus plantarum (strain ATCC BAA-793 / NCIMB 8826 / WCFS1) (Lactobacillus plantarum): glmS, Glutamine--fructose-6-phosphate aminotransferase [isomerizing] (Q88YE7; by sequence model)
- Lactococcus lactis subsp. lactis (strain IL1403) (Streptococcus lactis): glmS, Glutamine--fructose-6-phosphate aminotransferase [isomerizing] (Q9CGT6; by sequence model)
- Legionella pneumophila (strain Lens): glmS, Glutamine--fructose-6-phosphate aminotransferase [isomerizing] (Q5WSX8; by sequence model)
- Legionella pneumophila (strain Paris): glmS, Glutamine--fructose-6-phosphate aminotransferase [isomerizing] (Q5X153; by sequence model)
- Legionella pneumophila subsp. pneumophila (strain Philadelphia 1 / ATCC 33152 / DSM 7513): glmS, Glutamine--fructose-6-phosphate aminotransferase [isomerizing] (Q5ZRP4; by sequence model)
- Leifsonia xyli subsp. xyli (strain CTCB07): glmS, Glutamine--fructose-6-phosphate aminotransferase [isomerizing] (Q6AD32; by sequence model)
- Leptospira interrogans serogroup Icterohaemorrhagiae serovar Lai (strain 56601): glmS, Glutamine--fructose-6-phosphate aminotransferase [isomerizing] (Q8EZQ1; by sequence model)
- Leptospira interrogans serogroup Icterohaemorrhagiae serovar copenhageni (strain Fiocruz L1-130): glmS, Glutamine--fructose-6-phosphate aminotransferase [isomerizing] (Q72V57; by sequence model)
- Listeria innocua serovar 6a (strain ATCC BAA-680 / CLIP 11262): glmS, Glutamine--fructose-6-phosphate aminotransferase [isomerizing] (Q92DS8; by sequence model)
- Listeria monocytogenes serotype 4b (strain F2365): glmS, Glutamine--fructose-6-phosphate aminotransferase [isomerizing] (Q722H1; by sequence model)
- Listeria monocytogenes serovar 1/2a (strain ATCC BAA-679 / EGD-e): glmS, Glutamine--fructose-6-phosphate aminotransferase [isomerizing] (Q8Y915; by sequence model)
- Mesorhizobium japonicum (strain LMG 29417 / CECT 9101 / MAFF 303099) (Mesorhizobium loti (strain MAFF 303099)): glmS, Glutamine--fructose-6-phosphate aminotransferase [isomerizing] (Q98LX5; by sequence model)
- Methanocaldococcus jannaschii (strain ATCC 43067 / DSM 2661 / JAL-1 / JCM 10045 / NBRC 100440) (Methanococcus jannaschii): glmS, Glutamine--fructose-6-phosphate aminotransferase [isomerizing] (Q58815)
- Methanopyrus kandleri (strain AV19 / DSM 6324 / JCM 9639 / NBRC 100938): glmS, Glutamine--fructose-6-phosphate aminotransferase [isomerizing] (Q8TZ14; by sequence model)
- Methanosarcina acetivorans (strain ATCC 35395 / DSM 2834 / JCM 12185 / C2A): glmS, Glutamine--fructose-6-phosphate aminotransferase [isomerizing] (Q8TLL3; by sequence model)
- Methanosarcina mazei (strain ATCC BAA-159 / DSM 3647 / Goe1 / Go1 / JCM 11833 / OCM 88) (Methanosarcina frisia): glmS, Glutamine--fructose-6-phosphate aminotransferase [isomerizing] (Q8Q038; by sequence model)
- Methanothermobacter thermautotrophicus (strain ATCC 29096 / DSM 1053 / JCM 10044 / NBRC 100330 / Delta H) (Methanobacterium thermoautotrophicum): glmS, Glutamine--fructose-6-phosphate aminotransferase [isomerizing] (O26273; by sequence model)
- Mus musculus (Mouse): Gfpt1, Glutamine--fructose-6-phosphate aminotransferase [isomerizing] 1 (P47856; physiological direction left-to-right; by similarity); Gfpt2, Glutamine--fructose-6-phosphate aminotransferase [isomerizing] 2 (Q9Z2Z9; by similarity)
- Mycobacterium bovis (strain ATCC BAA-935 / AF2122/97): glmS, Glutamine--fructose-6-phosphate aminotransferase [isomerizing] (P0A589; by sequence model)
- Mycobacterium leprae (strain TN): glmS, Glutamine--fructose-6-phosphate aminotransferase [isomerizing] (P40831; by sequence model)
- Mycobacterium tuberculosis (strain ATCC 25618 / H37Rv): glmS, Glutamine--fructose-6-phosphate aminotransferase [isomerizing] (P9WN49; by sequence model)
- Mycobacterium tuberculosis (strain CDC 1551 / Oshkosh): glmS, Glutamine--fructose-6-phosphate aminotransferase [isomerizing] (P9WN48; by sequence model)
- Mycolicibacterium paratuberculosis (strain ATCC BAA-968 / K-10) (Mycobacterium paratuberculosis): glmS, Glutamine--fructose-6-phosphate aminotransferase [isomerizing] (Q73S23; by sequence model)
- Mycolicibacterium smegmatis (strain ATCC 700084 / mc(2)155) (Mycobacterium smegmatis): glmS, Glutamine--fructose-6-phosphate aminotransferase [isomerizing] (O68956; by sequence model)
- Neisseria gonorrhoeae (strain ATCC 700825 / FA 1090): glmS, Glutamine--fructose-6-phosphate aminotransferase [isomerizing] (Q5F584; by sequence model)
- Neisseria meningitidis serogroup A / serotype 4A (strain DSM 15465 / Z2491): glmS, Glutamine--fructose-6-phosphate aminotransferase [isomerizing] (Q9JWN9; by sequence model)
- Neisseria meningitidis serogroup B (strain ATCC BAA-335 / MC58): glmS, Glutamine--fructose-6-phosphate aminotransferase [isomerizing] (Q9K1P9; by sequence model)
- Nostoc sp. (strain PCC 9229): glmS, Glutamine--fructose-6-phosphate aminotransferase [isomerizing] (O68280; by sequence model)
- Oceanobacillus iheyensis (strain DSM 14371 / CIP 107618 / JCM 11309 / KCTC 3954 / HTE831): glmS, Glutamine--fructose-6-phosphate aminotransferase [isomerizing] (Q8ETM5; by sequence model)
- Pasteurella multocida (strain Pm70): glmS, Glutamine--fructose-6-phosphate aminotransferase [isomerizing] (P57963; by sequence model)
- Pectobacterium atrosepticum (strain SCRI 1043 / ATCC BAA-672) (Erwinia carotovora subsp. atroseptica): glmS, Glutamine--fructose-6-phosphate aminotransferase [isomerizing] (Q6CYJ9; by sequence model)
- Photobacterium profundum (strain SS9): glmS, Glutamine--fructose-6-phosphate aminotransferase [isomerizing] (Q6LLH3; by sequence model)
- Photorhabdus laumondii subsp. laumondii (strain DSM 15139 / CIP 105565 / TT01) (Photorhabdus luminescens subsp. laumondii): glmS, Glutamine--fructose-6-phosphate aminotransferase [isomerizing] (Q7NA97; by sequence model)
- Pseudomonas aeruginosa (strain ATCC 15692 / DSM 22644 / CIP 104116 / JCM 14847 / LMG 12228 / 1C / PRS 101 / PAO1): glmS, Glutamine--fructose-6-phosphate aminotransferase [isomerizing] (Q9HT25; by sequence model)
- Pseudomonas putida (strain ATCC 47054 / DSM 6125 / CFBP 8728 / NCIMB 11950 / KT2440): glmS, Glutamine--fructose-6-phosphate aminotransferase [isomerizing] (Q88BX8; by sequence model)
- Pseudomonas syringae pv. tomato (strain ATCC BAA-871 / DC3000): glmS, Glutamine--fructose-6-phosphate aminotransferase [isomerizing] (Q87TT8; by sequence model)
- Pyrobaculum aerophilum (strain ATCC 51768 / DSM 7523 / JCM 9630 / CIP 104966 / NBRC 100827 / IM2): glmS, Glutamine--fructose-6-phosphate aminotransferase [isomerizing] (Q8ZTZ0; by sequence model)
- Pyrococcus abyssi (strain GE5 / Orsay): glmS, Glutamine--fructose-6-phosphate aminotransferase [isomerizing] (Q9V249; by sequence model)
- Pyrococcus furiosus (strain ATCC 43587 / DSM 3638 / JCM 8422 / Vc1): glmS, Glutamine--fructose-6-phosphate aminotransferase [isomerizing] (Q8U4D1; by sequence model)
- Pyrococcus horikoshii (strain ATCC 700860 / DSM 12428 / JCM 9974 / NBRC 100139 / OT-3): glmS, Glutamine--fructose-6-phosphate aminotransferase [isomerizing] (O57981; by sequence model)
- Ralstonia nicotianae (strain ATCC BAA-1114 / GMI1000) (Ralstonia solanacearum): glmS, Glutamine--fructose-6-phosphate aminotransferase [isomerizing] (Q8Y303; by sequence model)
- Rhizobium leguminosarum bv. trifolii: nodM, Glutamine--fructose-6-phosphate aminotransferase [isomerizing] (Q52846)
- Rhizobium leguminosarum bv. viciae: nodM, Glutamine--fructose-6-phosphate aminotransferase [isomerizing] (P08633)
- Rhizobium meliloti (Ensifer meliloti) (Sinorhizobium meliloti): nodM, Glutamine--fructose-6-phosphate aminotransferase [isomerizing] (P25195)
- Rhizobium meliloti (strain 1021) (Ensifer meliloti) (Sinorhizobium meliloti): glmS, Glutamine--fructose-6-phosphate aminotransferase [isomerizing] (Q92PS4; by sequence model); nodM, Glutamine--fructose-6-phosphate aminotransferase [isomerizing] (Q92ZK3)
- Saccharomyces cerevisiae (strain JAY291) (Baker's yeast): C1Q_01026, Putative glutamine--fructose-6-phosphate aminotransferase [isomerizing] (C7GL41)
- Saccharomyces cerevisiae (strain Lalvin EC1118 / Prise de mousse) (Baker's yeast): EC1118_1M3_2520g, Putative glutamine--fructose-6-phosphate aminotransferase [isomerizing] (C8ZET7)
- Saccharomyces cerevisiae (strain RM11-1a) (Baker's yeast): SCRG_01975, Putative glutamine--fructose-6-phosphate aminotransferase [isomerizing] (B3LLX6)
- Saccharomyces cerevisiae (strain YJM789) (Baker's yeast): SCY_4254, Putative glutamine--fructose-6-phosphate aminotransferase [isomerizing] (A6ZME2)
- Salmonella paratyphi A (strain ATCC 9150 / SARB42): glmS, Glutamine--fructose-6-phosphate aminotransferase [isomerizing] (Q5PKV9; by sequence model)
- Salmonella typhi: glmS, Glutamine--fructose-6-phosphate aminotransferase [isomerizing] (Q8Z2Q2; by sequence model)
- Salmonella typhimurium (strain LT2 / SGSC1412 / ATCC 700720): glmS, Glutamine--fructose-6-phosphate aminotransferase [isomerizing] (Q8ZKX1; by sequence model)
- Schizosaccharomyces pombe (strain 972 / ATCC 24843) (Fission yeast): SPBC12C2.11, Probable glutamine--fructose-6-phosphate aminotransferase [isomerizing] (Q09740)
- Shewanella oneidensis (strain ATCC 700550 / JCM 31522 / CIP 106686 / LMG 19005 / NCIMB 14063 / MR-1): glmS, Glutamine--fructose-6-phosphate aminotransferase [isomerizing] (Q8CX33; by sequence model)
- Shigella flexneri: glmS, Glutamine--fructose-6-phosphate aminotransferase [isomerizing] (Q83IY4; by sequence model)
- Shouchella clausii (strain KSM-K16) (Alkalihalobacillus clausii): glmS, Glutamine--fructose-6-phosphate aminotransferase [isomerizing] (Q5WLG7; by sequence model)
- Sphingobium yanoikuyae (Sphingomonas yanoikuyae): glmS, Glutamine--fructose-6-phosphate aminotransferase [isomerizing] (Q56206)
- Staphylococcus aureus (strain COL): glmS, Glutamine--fructose-6-phosphate aminotransferase [isomerizing] (Q5HE49; by sequence model)
- Staphylococcus aureus (strain MRSA252): glmS, Glutamine--fructose-6-phosphate aminotransferase [isomerizing] (Q6GES3; by sequence model)
- Staphylococcus aureus (strain MSSA476): glmS, Glutamine--fructose-6-phosphate aminotransferase [isomerizing] (Q6G7F8; by sequence model)
- Staphylococcus aureus (strain MW2): glmS, Glutamine--fructose-6-phosphate aminotransferase [isomerizing] (Q8NVE6; by sequence model)
- Staphylococcus aureus (strain Mu50 / ATCC 700699): glmS, Glutamine--fructose-6-phosphate aminotransferase [isomerizing] (P64227; by sequence model)
- Staphylococcus aureus (strain N315): glmS, Glutamine--fructose-6-phosphate aminotransferase [isomerizing] (P64228; by sequence model)
- Staphylococcus epidermidis (strain ATCC 12228 / FDA PCI 1200): glmS, Glutamine--fructose-6-phosphate aminotransferase [isomerizing] (Q8CRL1; by sequence model)
- Staphylococcus epidermidis (strain ATCC 35984 / DSM 28319 / BCRC 17069 / CCUG 31568 / BM 3577 / RP62A): glmS, Glutamine--fructose-6-phosphate aminotransferase [isomerizing] (Q5HM69; by sequence model)
- Streptococcus agalactiae serotype III (strain NEM316): glmS, Glutamine--fructose-6-phosphate aminotransferase [isomerizing] (Q8E5P8; by sequence model)
- Streptococcus agalactiae serotype V (strain ATCC BAA-611 / 2603 V/R): glmS, Glutamine--fructose-6-phosphate aminotransferase [isomerizing] (Q8DZZ7; by sequence model)
- Streptococcus mutans serotype c (strain ATCC 700610 / UA159): glmS, Glutamine--fructose-6-phosphate aminotransferase [isomerizing] (Q8DTY0; by sequence model)
- Streptococcus pneumoniae (strain ATCC BAA-255 / R6): glmS, Glutamine--fructose-6-phosphate aminotransferase [isomerizing] (Q8DRA8; by sequence model)
- Streptococcus pneumoniae serotype 4 (strain ATCC BAA-334 / TIGR4): glmS, Glutamine--fructose-6-phosphate aminotransferase [isomerizing] (Q97SQ9; by sequence model)
- Streptococcus pyogenes serotype M1: glmS, Glutamine--fructose-6-phosphate aminotransferase [isomerizing] (Q99ZD3; by sequence model)
- Streptococcus pyogenes serotype M18 (strain MGAS8232): glmS, Glutamine--fructose-6-phosphate aminotransferase [isomerizing] (Q8P0S7; by sequence model)
- Streptococcus pyogenes serotype M3 (strain ATCC BAA-595 / MGAS315): glmS, Glutamine--fructose-6-phosphate aminotransferase [isomerizing] (P0DB32; by sequence model)
- Streptococcus pyogenes serotype M3 (strain SSI-1): glmS, Glutamine--fructose-6-phosphate aminotransferase [isomerizing] (P0DB33; by sequence model)
- Streptococcus pyogenes serotype M6 (strain ATCC BAA-946 / MGAS10394): glmS, Glutamine--fructose-6-phosphate aminotransferase [isomerizing] (Q5XBV6; by sequence model)
- Streptomyces coelicolor (strain ATCC BAA-471 / A3(2) / M145): glmS, Glutamine--fructose-6-phosphate aminotransferase [isomerizing] (O86781; by sequence model)
- Sulfolobus acidocaldarius (strain ATCC 33909 / DSM 639 / JCM 8929 / NBRC 15157 / NCIMB 11770): glmS, Glutamine--fructose-6-phosphate aminotransferase [isomerizing] (Q4J6D9; by sequence model)
- Symbiobacterium thermophilum (strain DSM 24528 / JCM 14929 / IAM 14863 / T): glmS, Glutamine--fructose-6-phosphate aminotransferase [isomerizing] (Q67T12; by sequence model)
- Synechocystis sp. (strain ATCC 27184 / PCC 6803 / Kazusa): glmS, Glutamine--fructose-6-phosphate aminotransferase [isomerizing] (P72720; by sequence model)
- Thermococcus kodakarensis (strain ATCC BAA-918 / JCM 12380 / KOD1) (Pyrococcus kodakaraensis (strain KOD1)): glmS, Glutamine--fructose-6-phosphate aminotransferase [isomerizing] (Q5JH71; by sequence model)
- Thermosynechococcus vestitus (strain NIES-2133 / IAM M-273 / BP-1): glmS, Glutamine--fructose-6-phosphate aminotransferase [isomerizing] (Q8DJI6; by sequence model)
- Thermotoga maritima (strain ATCC 43589 / DSM 3109 / JCM 10099 / NBRC 100826 / MSB8): glmS, Glutamine--fructose-6-phosphate aminotransferase [isomerizing] (Q9WXZ5; by sequence model)
- Thermus thermophilus (strain ATCC 27634 / DSM 579 / HB8): glmS, Glutamine--fructose-6-phosphate aminotransferase [isomerizing] (Q56213; by sequence model)
- Thermus thermophilus (strain ATCC BAA-163 / DSM 7039 / HB27): glmS, Glutamine--fructose-6-phosphate aminotransferase [isomerizing] (Q72HF4; by sequence model)
- Treponema pallidum (strain DSM 117211 / Nichols): glmS, Glutamine--fructose-6-phosphate aminotransferase [isomerizing] (O83833; by sequence model)
- Tropheryma whipplei (strain TW08/27) (Whipple's bacillus): glmS, Glutamine--fructose-6-phosphate aminotransferase [isomerizing] (Q83IA1; by sequence model)
- Tropheryma whipplei (strain Twist) (Whipple's bacillus): glmS, Glutamine--fructose-6-phosphate aminotransferase [isomerizing] (Q83FU2; by sequence model)
- Vibrio cholerae serotype O1 (strain ATCC 39315 / El Tor Inaba N16961): glmS, Glutamine--fructose-6-phosphate aminotransferase [isomerizing] (Q9KUM8; by sequence model)
- Vibrio parahaemolyticus serotype O3:K6 (strain RIMD 2210633): glmS, Glutamine--fructose-6-phosphate aminotransferase [isomerizing] (Q87SR3; by sequence model)
- Vibrio vulnificus (strain CMCP6): glmS, Glutamine--fructose-6-phosphate aminotransferase [isomerizing] (Q8DEF3; by sequence model)
- Vibrio vulnificus (strain YJ016): glmS, Glutamine--fructose-6-phosphate aminotransferase [isomerizing] (Q7MP62; by sequence model)
- Wigglesworthia glossinidia brevipalpis: glmS, Glutamine--fructose-6-phosphate aminotransferase [isomerizing] (Q8D3J0; by sequence model)
- Xanthomonas campestris pv. campestris (strain ATCC 33913 / DSM 3586 / NCPPB 528 / LMG 568 / P 25): glmS, Glutamine--fructose-6-phosphate aminotransferase [isomerizing] (Q8PCY1; by sequence model)
- Xanthomonas citri pv. citri (strain 306): glmS, Glutamine--fructose-6-phosphate aminotransferase [isomerizing] (Q8PGH9; by sequence model)
- Xylella fastidiosa (strain 9a5c): glmS, Glutamine--fructose-6-phosphate aminotransferase [isomerizing] (Q9PH05; by sequence model)
- Xylella fastidiosa (strain Temecula1 / ATCC 700964): glmS, Glutamine--fructose-6-phosphate aminotransferase [isomerizing] (Q87F28; by sequence model)
- Yersinia pestis: glmS, Glutamine--fructose-6-phosphate aminotransferase [isomerizing] (Q8Z9S8; by sequence model)
- Yersinia pseudotuberculosis serotype I (strain IP32953): glmS, Glutamine--fructose-6-phosphate aminotransferase [isomerizing] (Q663R1; by sequence model)
- Zymomonas mobilis subsp. mobilis (strain ATCC 31821 / ZM4 / CP4): glmS, Glutamine--fructose-6-phosphate aminotransferase [isomerizing] (Q5NRH4; by sequence model)

Literature: PMID:10898949, PMID:18263721, PMID:15699032, PMID:10091662
